Organism: Homo sapiens
Location: Cell membrane; Secreted; Single-pass type I membrane protein (Potential)
General function: Involved in chemokine activity
Specific function: Acts as a scavenger receptor on macrophages, which specifically binds to OxLDL (oxidized low density lipoprotein), suggesting that it may be involved in pathophysiology such as atherogenesis. Induces a strong chemotactic response. Induces calcium mobilization. Binds to CXCR6/Bonzo

Associated metabolites:
PS(18:0/18:1(9Z)); PS(18:0/20:0); PS(18:0/20:4(8Z,11Z,14Z,17Z)); PS(18:0/22:5(7Z,10Z,13Z,16Z,19Z)); PS(18:0/22:6(4Z,7Z,10Z,13Z,16Z,19Z)); Calcium; PS(16:0/16:0) (PMID 12486725); PS(14:0/14:0); PS(14:0/14:1(9Z)); PS(14:0/16:0); PS(14:0/16:1(9Z)); PS(14:0/18:0); PS(14:0/18:1(9Z)); PS(14:0/18:2(9Z,12Z)); PS(14:0/18:3(9Z,12Z,15Z)); PS(14:0/20:3(8Z,11Z,14Z)); PS(14:0/20:4(5Z,8Z,11Z,14Z)); PS(14:0/22:6(4Z,7Z,10Z,13Z,16Z,19Z)); PS(14:1(9Z)/14:0); PS(14:1(9Z)/14:1(9Z)); PS(14:1(9Z)/16:0); PS(14:1(9Z)/16:1(9Z)); PS(14:1(9Z)/18:0); PS(14:1(9Z)/18:1(9Z)); PS(14:1(9Z)/18:2(9Z,12Z)); PS(14:1(9Z)/18:3(9Z,12Z,15Z)); PS(14:1(9Z)/20:3(8Z,11Z,14Z)); PS(14:1(9Z)/20:4(5Z,8Z,11Z,14Z)); PS(14:1(9Z)/22:6(4Z,7Z,10Z,13Z,16Z,19Z)); PS(16:0/14:0); PS(16:0/14:1(9Z)); PS(16:0/16:1(9Z)); PS(16:0/18:0); PS(16:0/18:1(9Z)); PS(16:0/18:2(9Z,12Z)); PS(16:0/18:3(9Z,12Z,15Z)); PS(16:0/20:3(8Z,11Z,14Z)); PS(16:0/20:4(5Z,8Z,11Z,14Z)); PS(16:0/22:6(4Z,7Z,10Z,13Z,16Z,19Z)); PS(16:1(9Z)/14:0); PS(16:1(9Z)/14:1(9Z)); PS(16:1(9Z)/16:0); PS(16:1(9Z)/16:1(9Z)); PS(16:1(9Z)/18:0); PS(16:1(9Z)/18:1(9Z)); PS(16:1(9Z)/18:2(9Z,12Z)); PS(16:1(9Z)/18:3(9Z,12Z,15Z)); PS(16:1(9Z)/20:3(8Z,11Z,14Z)); PS(16:1(9Z)/20:4(5Z,8Z,11Z,14Z)); PS(16:1(9Z)/22:6(4Z,7Z,10Z,13Z,16Z,19Z)); PS(18:0/14:0); PS(18:0/14:1(9Z)); PS(18:0/16:0); PS(18:0/16:1(9Z)); PS(18:0/18:0); PS(18:0/18:2(9Z,12Z)); PS(18:0/18:3(9Z,12Z,15Z)); PS(18:0/20:3(8Z,11Z,14Z)); PS(18:0/20:4(5Z,8Z,11Z,14Z)); PS(18:1(9Z)/14:0); PS(18:1(9Z)/14:1(9Z)); PS(18:1(9Z)/16:0); PS(18:1(9Z)/16:1(9Z)); PS(18:1(9Z)/18:0); PS(18:1(9Z)/18:1(9Z)); PS(18:1(9Z)/18:2(9Z,12Z)); PS(18:1(9Z)/18:3(9Z,12Z,15Z)); PS(18:1(9Z)/20:3(8Z,11Z,14Z)); PS(18:1(9Z)/20:4(5Z,8Z,11Z,14Z)); PS(18:1(9Z)/22:6(4Z,7Z,10Z,13Z,16Z,19Z)); PS(18:2(9Z,12Z)/14:0); PS(18:2(9Z,12Z)/14:1(9Z)); PS(18:2(9Z,12Z)/16:0); PS(18:2(9Z,12Z)/16:1(9Z)); PS(18:2(9Z,12Z)/18:0); PS(18:2(9Z,12Z)/18:1(9Z)); PS(18:2(9Z,12Z)/18:2(9Z,12Z)); PS(18:2(9Z,12Z)/18:3(9Z,12Z,15Z)); PS(18:2(9Z,12Z)/20:3(8Z,11Z,14Z)); PS(18:2(9Z,12Z)/20:4(5Z,8Z,11Z,14Z)); PS(18:2(9Z,12Z)/22:6(4Z,7Z,10Z,13Z,16Z,19Z)); PS(18:3(9Z,12Z,15Z)/14:0); PS(18:3(9Z,12Z,15Z)/14:1(9Z)); PS(18:3(9Z,12Z,15Z)/16:0); PS(18:3(9Z,12Z,15Z)/16:1(9Z)); PS(18:3(9Z,12Z,15Z)/18:0); PS(18:3(9Z,12Z,15Z)/18:1(9Z)); PS(18:3(9Z,12Z,15Z)/18:2(9Z,12Z)); PS(18:3(9Z,12Z,15Z)/18:3(9Z,12Z,15Z)); PS(18:3(9Z,12Z,15Z)/20:3(8Z,11Z,14Z)); PS(18:3(9Z,12Z,15Z)/20:4(5Z,8Z,11Z,14Z)); PS(18:3(9Z,12Z,15Z)/22:6(4Z,7Z,10Z,13Z,16Z,19Z)); PS(20:3(8Z,11Z,14Z)/14:0); PS(20:3(8Z,11Z,14Z)/14:1(9Z)); PS(20:3(8Z,11Z,14Z)/16:0); PS(20:3(8Z,11Z,14Z)/16:1(9Z)); PS(20:3(8Z,11Z,14Z)/18:0); PS(20:3(8Z,11Z,14Z)/18:1(9Z)); PS(20:3(8Z,11Z,14Z)/18:2(9Z,12Z)); PS(20:3(8Z,11Z,14Z)/18:3(9Z,12Z,15Z)); PS(20:3(8Z,11Z,14Z)/20:3(8Z,11Z,14Z)); PS(20:3(8Z,11Z,14Z)/20:4(5Z,8Z,11Z,14Z)); PS(20:3(8Z,11Z,14Z)/22:6(4Z,7Z,10Z,13Z,16Z,19Z)); PS(20:4(5Z,8Z,11Z,14Z)/14:0); PS(20:4(5Z,8Z,11Z,14Z)/14:1(9Z)); PS(20:4(5Z,8Z,11Z,14Z)/16:0); PS(20:4(5Z,8Z,11Z,14Z)/16:1(9Z)); PS(20:4(5Z,8Z,11Z,14Z)/18:0); PS(20:4(5Z,8Z,11Z,14Z)/18:1(9Z)); PS(20:4(5Z,8Z,11Z,14Z)/18:2(9Z,12Z)); PS(20:4(5Z,8Z,11Z,14Z)/18:3(9Z,12Z,15Z)); PS(20:4(5Z,8Z,11Z,14Z)/20:3(8Z,11Z,14Z)); PS(20:4(5Z,8Z,11Z,14Z)/20:4(5Z,8Z,11Z,14Z)); PS(20:4(5Z,8Z,11Z,14Z)/22:6(4Z,7Z,10Z,13Z,16Z,19Z)); PS(22:6(4Z,7Z,10Z,13Z,16Z,19Z)/14:0); PS(22:6(4Z,7Z,10Z,13Z,16Z,19Z)/14:1(9Z)); PS(22:6(4Z,7Z,10Z,13Z,16Z,19Z)/16:0); PS(22:6(4Z,7Z,10Z,13Z,16Z,19Z)/16:1(9Z)); PS(22:6(4Z,7Z,10Z,13Z,16Z,19Z)/18:0); PS(22:6(4Z,7Z,10Z,13Z,16Z,19Z)/18:1(9Z)); PS(22:6(4Z,7Z,10Z,13Z,16Z,19Z)/18:2(9Z,12Z)); PS(22:6(4Z,7Z,10Z,13Z,16Z,19Z)/18:3(9Z,12Z,15Z)); PS(22:6(4Z,7Z,10Z,13Z,16Z,19Z)/20:3(8Z,11Z,14Z)); PS(22:6(4Z,7Z,10Z,13Z,16Z,19Z)/20:4(5Z,8Z,11Z,14Z)); PS(22:6(4Z,7Z,10Z,13Z,16Z,19Z)/22:6(4Z,7Z,10Z,13Z,16Z,19Z))

References:
PMID 14702039, PMID 15489334, PMID 12975309, PMID 11017100, PMID 11290797, PMID 11060282

Protein: C-X-C motif chemokine 16 (gene CXCL16, UniProt Q9H2A7, HMDBP02246, locus 17p13); also called SR-PSOX, Scavenger receptor for phosphatidylserine and oxidized low density lipoprotein, Small-inducible cytokine B16, Transmembrane chemokine CXCL16